9-cis-10'-apo-beta-carotenal (cpd30772) in ModelSEED biochemistry

formula C27H36O, charge 0, mass 376.581; SMILES CC1=C(/C=C/C(C)=C\C=C\C(C)=C\C=C\C=C(C)\C=C\C=O)C(C)(C)CCC1; InChIKey PJEHRCCPERVGEC-OLTPUEGQSA-N

Synonyms: (2E,4E,6E,8E,10E,12Z,14E)-4,9,13-trimethyl-15-(2,6,6-trimethylcyclohex-1-en-1-yl)pentadeca-2,4,6,8,10,12,14-heptaenal

KEGG C20692; MetaCyc CPD-14647; ChEBI 67192

Formed in:
- O2 + 9-cis-beta-carotene => beta-Ionone + 9-cis-10'-apo-beta-carotenal (rxn37740, EC 1.13.11.-, 1.13.11.68)
Consumed in:
- 2 O2 + 9-cis-10'-apo-beta-carotenal => carlactone + (2E,4E,6E)-7-hydroxy-4-methylhepta-2,4,6-trienal (rxn37741, EC 1.13.11.-, 1.13.11.69)